Eschscholtzxanthin
KEGG compound C08593

[Properties]
  Formula: C40H54O2
  Exact mass: 566.4124
  Mol weight: 566.85

[Classification]
  Lipids > PR  Prenol lipids > PR01 Isoprenoids > PR0107 C40 isoprenoids (tetraterpenes)
  Phytochemical compounds > Terpenoids > Carotenoids and apocarotenoids > Carotenoids

[Cross-references]
  CAS: 472-73-1
  PubChem: 10786
  ChEBI: 4851
  LIPIDMAPS: LMPR01070023
  KNApSAcK: C00003771
  NIKKAJI: J277.884J
